Organism: Pseudoalteromonas translucida (strain TAC 125)

Member: Cobyric acid synthase, gene cobQ (PSHAa2564), UniProt Q3IG44
  Function: Catalyzes amidations at positions B, D, E, and G on adenosylcobyrinic A,C-diamide. NH(2) groups are provided by glutamine, and one molecule of ATP is hydrogenolyzed for each amidation.
  Evidence for the pathway: by sequence model

Sub-pathway: precorrin-2 from uroporphyrinogen III
Step 1 of 1: Siroheme synthase, gene cysG (PSHAa0213), UniProt Q3ILQ9, EC 2.1.1.107, 1.3.1.76, 4.99.1.4
  uroporphyrinogen III + 2 S-adenosyl-L-methionine = precorrin-2 + 2 S-adenosyl-L-homocysteine + H(+) [RHEA:32459]
  precorrin-2 + NAD(+) = sirohydrochlorin + NADH + 2 H(+) [RHEA:15613]
  siroheme + 2 H(+) = sirohydrochlorin + Fe(2+) [RHEA:24360]
  Function: Multifunctional enzyme that catalyzes the SAM-dependent methylations of uroporphyrinogen III at position C-2 and C-7 to form precorrin-2 via precorrin-1. Then it catalyzes the NAD-dependent ring dehydrogenation of precorrin-2 to yield sirohydrochlorin. Finally, it catalyzes the ferrochelation of sirohydrochlorin to yield siroheme.
  Evidence for the pathway: by sequence model

Sub-pathway: sirohydrochlorin from precorrin-2
Step 1 of 1: Siroheme synthase, gene cysG (PSHAa0213), UniProt Q3ILQ9, EC 2.1.1.107, 1.3.1.76, 4.99.1.4
  uroporphyrinogen III + 2 S-adenosyl-L-methionine = precorrin-2 + 2 S-adenosyl-L-homocysteine + H(+) [RHEA:32459]
  precorrin-2 + NAD(+) = sirohydrochlorin + NADH + 2 H(+) [RHEA:15613]
  siroheme + 2 H(+) = sirohydrochlorin + Fe(2+) [RHEA:24360]
  Evidence for the pathway: by sequence model

Pathway: adenosylcobalamin biosynthesis (cofactor biosynthesis) in Pseudoalteromonas translucida (strain TAC 125).
